Text mining of the figure suggests these Homo sapiens genes: PIR, DENND2D, STK38, PTH, DSTYK, PTH2, PI16, TMCC2, PTHLH, SRSF3, PNPLA1, RAB44, ETV7, MTCH1

Caption: Phylogenetic and conserved synteny analysis of PTH related proteins. A) A phylogenetic tree inferred by maximum likelihood, showing the relationship between PTH4 proteins and other proteins of the PTH, PTH2, and PTHLH families. B) Dot-plot analysis shows the distribution of paralogs (black dots) of the PTH neighbor genes in the first 20 Mb of human chromosome 11 (Hsa11 on the x axis) throughout all chromosomes of the human genome (y axis) using both the amphioxus B. floridae and the ascidian C. intestinalis genomes as outgroups. Yellow shadow areas highlight conserved syntenic regions that probably originated in 2 rounds of WGD that took place during early vertebrate evolution (, ) [reviewed in Cañestro ()], including Hsa12 and -19, where the ohnologs PTH2 and PTHLH are located (blue circles), and other regions including Hsa1 and -6, where PTH ohnologs are missing (PTH-OGM, red circle). C) Analysis of the Synteny Database revealed that the genomic neighborhoods of the pth4 gene in zebrafish and chickens show extensive conserved synteny with Hsa6, suggesting that the putative paralogon region in which the ancestral PTH4-OGM should have been located before it was lost (transparent red) in the lineage leading to humans after the split of the lineage leading to current armadillos, whereas it has been preserved (red) in chicken Gga26 and teleosts such as in zebrafish Dre22. Sequence references may be found in Supplemental Fig. S3.
Paper: Pth4, an ancient parathyroid hormone lost in eutherian mammals, reveals a new brain-to-bone signaling pathway. Paula Suarez-Bregua, et al. FASEB J. 2017 Feb;31(2):569-583. PMC5240660, Figure 1
Pathway figure: Phylogenetic and conserved synteny analysis of PTH related proteins
